Pathway figure: Wnt Signaling in Postnatal Tooth Root Development
Paper: The Role of Wnt Signaling in Postnatal Tooth Root Development. Nicha Tokavanich, et al. Front Dent Med. ;2:769134. PMC9248717, F1
Automatic matches of the figure's words to Homo sapiens gene names (unchecked): LRP6, LRP5, APC, CTNNB1

Caption: Canonical Wnt signaling. (A) Inactivated canonical Wnt signaling pathway. (B) Activated canonical Wnt signaling pathway.
